Caption: The phenylpropanoid and flavonoid biosynthesis pathways in pomegranate pericarps under sunburn stress. The biosynthetic pathway of phenylpropanoid and flavonoid referring to the KEGG database (https://www.kegg.jp/kegg-bin/show_pathway?map00940, https://www.kegg.jp/kegg-bin/show_pathway?map00941) []. Expression patterns of genes in the phenylpropanoid and flavonoid biosynthesis pathways shown as a heatmap. The three on the left represent healthy fruit, and the three on the right represent sunburned fruit. The red indicates higher and the blue indicates lower. The compounds up-regulated in the metabolome analysis are marked by red arrows, and the compounds down-regulated are marked by green arrows
Paper: Physiological adjustment of pomegranate pericarp responding to sunburn and its underlying molecular mechanisms. Chunyan Liu, et al. BMC Plant Biol. 2022;22:169. PMC8978398, F5
Pathway figure: Physiological adjustment of pomegranate pericarp responding to sunburn and its underlying molecular mechanisms
